A drug group

## Class
Antineoplastic
DG01682  Anthracycline antineoplastic
DG01529  Topoisomerase inhibitor
DG01527  Topoisomerase II inhibitor

Name of this drug group: Amrubicin
KEGG drug group DG00703

## Members
D08854  Amrubicin (USAN/INN)
D07100  Amrubicin hydrochloride (JAN/USAN)  <JP>

## Comment
ATC code: L01DB10
